Aqp2: innate immunity interactions
Curated in InnateDB. Organism: Mus musculus.

- Nfat5 transcriptionally upregulates Aqp2 (transcriptional regulation; Aqp2 DNA). chromatin immunoprecipitation assay, kidney cell line, PMID 17166937
- Nfatc1 physically associates with Aqp2 promoter (physical association; Aqp2 DNA). chromatin immunoprecipitation assay, kidney cell line, PMID 17166937